Ortholog: transcription elongation factor SPT6
KEGG ortholog K11292
Symbol: SUPT6H, SPT6

Functional classification:
* KEGG Orthology (KO) > Brite Hierarchies > Protein families: genetic information processing > Transcription machinery
* KEGG Orthology (KO) > Brite Hierarchies > Protein families: genetic information processing > Chromosome and associated proteins
* Transcription machinery > Eukaryotic type > RNA polymerase II system > Other transcription-related factors > Transcription elongation factors
* Chromosome and associated proteins > Eukaryotic type > Nucleosome assembly factors > Histone chaperones > Other Histone chaperones and regulators

Genes in model organisms:
* Homo sapiens (human): SUPT6H
* Mus musculus (house mouse): Supt6
* Drosophila melanogaster (fruit fly): Spt6
* Caenorhabditis elegans (nematode): emb-5
* Saccharomyces cerevisiae (budding yeast): SPT6
* Arabidopsis thaliana (thale cress): AT1G63210, GTB1
* Rattus norvegicus (rat): Supt6h
* Danio rerio (zebrafish): supt6h
* Schizosaccharomyces pombe (fission yeast): spt6
* Oryza sativa japonica (Japanese rice): 9270554

References:
* Endoh M et al. Human Spt6 stimulates transcription elongation by RNA polymerase II in vitro. Mol Cell Biol 24:3324-36 (2004) doi:10.1128/MCB.24.8.3324-3336.2004
